Pathway figure: Neutrophil Extracellular Traps (NETs): Opportunities for Targeted Therapy
Paper: Neutrophil Extracellular Traps (NETs): Opportunities for Targeted Therapy. D. V. Volkov, et al. Acta Naturae. 2021 Jul-Sep;13(3):15-23. PMC8526190, F1
Text mining of the figure suggests these Homo sapiens genes: MPO, SAMD9L, CS

Caption: The signaling pathway of NOX-dependent NETosis. Various cancer-associated stimuli increase the cytoplasmic Ca2+ concentration in TANs, which results in the activation of PKC and NOX and, therefore, leads to intracellular production of ROS (I). As SOD and MPO interact, ROS are converted into HClO, leading to the activation of NE (II). NE promotes NM degradation, and then PAD4, MPO, and NE ensure chromatin decondensation and its mixing with cytoplasmic granules (III); the resulting mixture (in the form of NETs) is released into the extracellular space during NETosis (IV). Abbreviations: TAA – tumor-associated antigen; cfDNA – cell-free DNA; TAA-Abs – anti-TAA antibodies; FcγR – receptor for the fragment crystallizable region of IgG; TLR – toll-like receptor; CXCL – cytokine belonging to the CXC family; CXCR – CXCL receptor; ER – endoplasmic reticulum; GR – granule; G-CSF – granulocyte colony-stimulating factor; G-CSFR – G-CSF receptor; CS – complement system; C5a – complement component 5a; C5aR – C5a receptor; SN – segmented nucleus; NM – nuclear membrane; NE – neutrophil elastase; MPO – myeloperoxidase; SOD – superoxide dismutase; ROS – reactive oxygen species; PKC – protein kinase C; NOX – NADPH oxidase; cCHR – condensed chromatin; PAD4 – protein arginine deiminase 4; dCHR – decondensed chromatin; NETs – extracellular neutrophil traps
